esculetin
organism not stated, Comparative Toxicogenomics Database, MeSH C007628

Interactions in context:
- 2-(2-amino-3-methoxyphenyl)-4H-1-benzopyran-4-one inhibits the reaction [ethyl 2-amino-6-bromo-4-(1-cyano-2-ethoxy-2-oxoethyl)-4H-chromene-3-carboxylate inhibits the reaction [BCL2 protein inhibits the reaction [esculetin affects the localization of BAX protein]]] (PMID 19786087)
- BCL2 protein inhibits the reaction [esculetin affects the localization of BAX protein] (PMID 19786087)
- ethyl 2-amino-6-bromo-4-(1-cyano-2-ethoxy-2-oxoethyl)-4H-chromene-3-carboxylate inhibits the reaction [BCL2 protein inhibits the reaction [esculetin affects the localization of BAX protein]] (PMID 19786087)
- 2-(2-amino-3-methoxyphenyl)-4H-1-benzopyran-4-one inhibits the reaction [[ethyl 2-amino-6-bromo-4-(1-cyano-2-ethoxy-2-oxoethyl)-4H-chromene-3-carboxylate co-treated with BCL2 protein co-treated with esculetin] results in increased activity of CASP3 protein] (PMID 19786087)
- 2-(2-amino-3-methoxyphenyl)-4H-1-benzopyran-4-one inhibits the reaction [[ethyl 2-amino-6-bromo-4-(1-cyano-2-ethoxy-2-oxoethyl)-4H-chromene-3-carboxylate co-treated with BCL2 protein co-treated with esculetin] results in increased activity of CASP8 protein] (PMID 19786087)
- 2-(2-amino-3-methoxyphenyl)-4H-1-benzopyran-4-one inhibits the reaction [[ethyl 2-amino-6-bromo-4-(1-cyano-2-ethoxy-2-oxoethyl)-4H-chromene-3-carboxylate co-treated with BCL2 protein co-treated with esculetin] results in increased activity of CASP9 protein] (PMID 19786087)
- 2-(2-amino-3-methoxyphenyl)-4H-1-benzopyran-4-one inhibits the reaction [ethyl 2-amino-6-bromo-4-(1-cyano-2-ethoxy-2-oxoethyl)-4H-chromene-3-carboxylate inhibits the reaction [BCL2 protein inhibits the reaction [esculetin results in increased expression of TNFRSF10A protein]]] (PMID 19786087)
- BCL2 protein inhibits the reaction [esculetin results in increased expression of TNFRSF10A protein] (PMID 19786087)
- BCL2 protein inhibits the reaction [esculetin results in increased phosphorylation of MAPK8 protein] (PMID 19786087)
- BCL2 protein results in decreased susceptibility to esculetin (PMID 19786087)
- [ethyl 2-amino-6-bromo-4-(1-cyano-2-ethoxy-2-oxoethyl)-4H-chromene-3-carboxylate co-treated with BCL2 protein co-treated with esculetin] results in increased activity of CASP3 protein (PMID 19786087)
- [ethyl 2-amino-6-bromo-4-(1-cyano-2-ethoxy-2-oxoethyl)-4H-chromene-3-carboxylate co-treated with BCL2 protein co-treated with esculetin] results in increased activity of CASP8 protein (PMID 19786087)
- [ethyl 2-amino-6-bromo-4-(1-cyano-2-ethoxy-2-oxoethyl)-4H-chromene-3-carboxylate co-treated with BCL2 protein co-treated with esculetin] results in increased activity of CASP9 protein (PMID 19786087)
- ethyl 2-amino-6-bromo-4-(1-cyano-2-ethoxy-2-oxoethyl)-4H-chromene-3-carboxylate inhibits the reaction [BCL2 protein inhibits the reaction [esculetin results in increased expression of TNFRSF10A protein]] (PMID 19786087)
